Target: MZT2B
Organism: Homo sapiens
Identifier: Q6NZ67
Protein name: Mitotic-spindle organizing protein 2B

Regulation collected from pathway and interaction resources:
Binding partners, no direction known: TUBG1 [HINT, IntAct, SPIKE; PMID 20360068, 29568061, 33961781]

Intercellular roles and location: intracellular